Reaction: (2Z,4E,7E)-2-hydroxy-6-oxonona-2,4,7-trienedioate + H(+) = (2E)-3-(2,3-dihydroxyphenyl)prop-2-enoate + O2
Mass and charge balanced.
Compounds:
- (2Z,4E,7E)-2-hydroxy-6-oxonona-2,4,7-trienedioate (MNXM1371004; chebi:66888), C9H6O6, charge -2, SMILES O=C([O-])/C=C/C(=O)/C=C/C=C(\O)C(=O)[O-]
- H(+) (MNXM1; mnx:PROTON), H, charge 1, SMILES [H+]
- (2E)-3-(2,3-dihydroxyphenyl)prop-2-enoate (MNXM726801; chebi:58642), C9H7O4, charge -1, SMILES O=C([O-])/C=C/C1=C(O)C(O)=CC=C1
- O2 (MNXM735438; chebi:15379), O2, charge 0, SMILES O=O

The same reaction in each source database:
- MetaCyc: 2,3-dihydroxy-trans-cinnamate + dioxygen => (2Z,4E,7E)-2-hydroxy-6-oxonona-2,4,7-triene-1,9-dioate + H+
- Rhea: (2E)-3-(2,3-dihydroxyphenyl)prop-2-enoate + O2 = (2Z,4E,7E)-2-hydroxy-6-oxonona-2,4,7-trienedioate + H(+)

Names: 3-carboxyethylcatechol 2,3-dioxygenase
EC numbers: 1.13.11.16 (3-carboxyethylcatechol 2,3-dioxygenase)
Source identifiers: MetaCyc RXN-12073, Rhea 25054
MetaNetX MNXR198110
